MNXR99575: Ferrioxamine Fe III reduction and offloading

Reaction: FMNH2 (MNXM1107623) + 2 Ferrioxamine-G-fe (MNXM146394) = FMN (MNXM1364147) + 2 Fe(2+) (MNXM1370983) + 2 Ferrioxamine-G (MNXM146393)
Not balanced or not checked.

The same reaction in each source database:
- BiGG FEROXGFER2 (Ferrioxamine Fe III reduction and offloading): 2 Fe2+ mitochondria + FMN C17H19N4O9P + 2 H+ + 2 Ferrioxamine-G = Reduced FMN + 2 Ferrioxamine-G-fe
